# CHKB (choline kinase beta)

Organism: Homo sapiens
Source: PhosphoSitePlus regulatory sites

Modified sites with a known effect (2):
- S39 phosphorylation: TPKRRRAsSLSRDAE | function: enzymatic activity, induced | PMID 27149373
- S40 phosphorylation: PKRRRASsLSRDAER | function: enzymatic activity, induced | PMID 27149373

Protein type: EC 2.7.1.32; EC 2.7.1.82; Kinase, other; Lipid Metabolism - glycerophospholipid
UniProt: Q9Y259
